Flavonoid biosynthetic pathway (Zhang et al
Joint analysis of transcriptional metabolism for flavonoid synthesis during different developmental periods in oil palm exocarp. Ruimin Zhang, et al. Front Plant Sci. 2025;16(NA). PMC11973354, F1

Flavonoid biosynthetic pathway (Zhang et al., 2024). CHS, chalcone synthase; CHI, chalcone isomerase; F3H, flavanone 3-hydroxylase; FLS, flavonol synthase; DFR, dihydroflavonol reductase; ANS, anthocyanidin synthase
